Reaction: benzaldehyde (MNXM371) + O2 (MNXM735438) + H2O (WATER) = H2O2 (MNXM732620) + Aromatic acid (MNXM91133)
Not balanced or not checked.
Compounds:
- benzaldehyde (MNXM371; chebi:17169), C7H6O, charge 0, SMILES O=CC1=CC=CC=C1
- O2 (MNXM735438; chebi:15379), O2, charge 0, SMILES O=O
- H2O (WATER; mnx:WATER), H2O, charge 0, SMILES [H]O[H]
- H2O2 (MNXM732620; chebi:16240), H2O2, charge 0, SMILES [H]OO[H]
- Aromatic acid (MNXM91133; seedM:cpd11694)

The same reaction in each source database:
- ModelSEED: H2O + O2 + Aromatic aldehyde = H2O2 + Aromatic acid

Names: aromatic aldehyde:oxygen oxidoreductase; R01489; aryl-aldehyde oxidase
EC numbers: 1.2.3.9 (aryl-aldehyde oxidase)
Source identifiers: ModelSEED rxn06009
MetaNetX MNXR135113
